Tricarboxylic acid cycle in Bartonella bacilliformis (strain ATCC 35685 / KC583 / Herrer 020/F12,63)

Class: Carbohydrate metabolism

Sub-pathway: succinate from succinyl-CoA (ligase route)
Step 1 of 1: Succinate--CoA ligase [ADP-forming] subunit beta, gene sucC (BARBAKC583_0023), UniProt A1UQV9, EC 6.2.1.5
  succinyl-CoA + ADP + phosphate => succinate + ATP + CoA [RHEA:17661]
  succinyl-CoA + GDP + phosphate => GTP + succinate + CoA [RHEA:22120]
  Cofactors: Mg(2+)
  Evidence for the pathway: by sequence model
